Reaction: alpha-onocerin = pre-alpha-onocerin
Mass and charge balanced.

The same reaction in each source database:
- KEGG: Pre-alpha-onocerin <=> alpha-Onocerin
- MetaCyc: pre-alpha-onocerin => alpha-onocerin
- Rhea: pre-alpha-onocerin = alpha-onocerin
- ModelSEED: (21S)-21,22-epoxypolypoda-8(26)-13,17-trien-3beta-ol = 8,14-secogammacera-8(26),14(27)-diene-3beta,21alpha-diol

Names: pre-alpha-onocerin mutase (cyclizing, alpha-onocerin-forming); alpha-onocerin synthase
EC numbers: 5.4.99.66 (alpha-onocerin synthase)
Source identifiers: KEGG R11868, MetaCyc RXN-19014, Rhea 54668, ModelSEED rxn43526
MetaNetX MNXR170337
